# Epileptic encephalopathy
Organism: Homo sapiens
Source: DisGeNet, disease

Members (447):
- AARS1, AARS2, ABAT, ACOX1, ADAR, ADGRG1, ADSL, AFG2A, AIMP1, AKT1, AKT3, ALDH5A1, ALDH7A1, ALG11, ALG12, ALG13, ALG2, ALG3, ALG6, ALG8, ALG9, ALPL, AMPD2, AP3B2, ARFGEF2, ARHGEF9, ARID1B, ARV1, ARX, ASPA, ATP1A2, ATP1A3, ATP6AP2, ATP6V0A2, ATP7A, ATRX, BCKDHA, BCKDHB, BCS1L, BLTP1, BOLA3, BRAF, BRAT1, BSCL2, BTD, C12orf57, CACNA1A, CACNA1D, CACNA1H, CACNA2D2
- CACNB4, CASK, CBL, CC2D2A, CCDC88A, CCDC88C, CCND2, CDKL5, CHD2, CHRNA2, CHRNA4, CHRNB2, CIC, CLCN4, CLN3, CLN5, CLN6, CLN8, CNKSR2, CNPY3, CNTNAP2, COG4, COG6, COG7, COG8, COL18A1, COL4A1, COL4A2, COQ2, COQ4, COQ6, COQ9, COX10, COX15, CRH, CRPPA, CSNK1G1, CSNK2B, CSTB, CTSD, CYFIP2, D2HGDH, DBT, DCX, DDX3X, DENND5A, DEPDC5, DHCR24, DIAPH1, DNAJC6
- DNM1, DNM1L, DOCK7, DOLK, DPAGT1, DPM1, DPM2, DPYD, DYNC1H1, DYRK1A, EARS2, EEF1A2, EFHC1, EHMT1, EIF2B1, EIF2B2, EIF2B3, EIF2B4, EIF2B5, EIF2S3, EML1, EMX2, EPG5, EPM2A, EPRS1, ETHE1, EXOSC3, FARS2, FASTKD2, FBXL4, FGF12, FGFR3, FH, FIG4, FKRP, FKTN, FLNA, FOLR1, FOXG1, FOXRED1, FRRS1L, FUCA1, GABBR2, GABRA1, GABRB2, GABRB3, GABRD, GABRG2, GALC, GAMT
- GATAD2B, GATM, GBA1, GCH1, GCSH, GFAP, GFM1, GLB1, GLDC, GLI3, GLRA1, GLRB, GLUD1, GLUL, GLYCTK, GM2A, GNAO1, GNAQ, GNB1, GOSR2, GPAA1, GPHN, GRIN1, GRIN2A, GRIN2B, GRIN2D, GSS, GTPBP3, H3-3A, HAX1, HCCS, HCFC1, HCN1, HCN2, HECW2, HEPACAM, HEXA, HEXB, HLCS, HMGCL, HNRNPH2, HNRNPU, HOXA1, HPRT1, HRAS, HSD17B4, HSPD1, HTRA2, IDH2, IER3IP1
- IFIH1, IKBKG, IQSEC2, ITPA, KAT5, KCNA1, KCNA2, KCNB1, KCNC1, KCNJ10, KCNJ11, KCNMA1, KCNQ2, KCNQ3, KCNQ5, KCNT1, KCTD3, KCTD7, KIF1A, KIF2A, KIF5C, KIFBP, KRAS, LARGE1, LGI1, LIAS, LIPT2, MAGI2, MANBA, MAP2K1, MAP2K2, MAPK10, MBD5, MBOAT7, MDH2, MECP2, MED12, MED17, MEF2C, MFF, MFSD8, MLC1, MMACHC, MMADHC, MOCS1, MOCS2, MOGS, MPDU1, MTHFR, MTOR
- MTR, NACC1, NAGA, NARS2, NDE1, NDP, NDUFA10, NDUFA11, NDUFA2, NDUFAF2, NDUFAF3, NDUFAF4, NDUFAF5, NDUFS1, NDUFS2, NDUFS4, NDUFS6, NDUFS7, NDUFS8, NDUFV1, NECAP1, NEDD4L, NEXMIF, NGLY1, NHLRC1, NPRL2, NPRL3, NRAS, NRXN1, NSD1, NSDHL, NUBPL, OCLN, OPHN1, OTX2, PAFAH1B1, PAH, PCCA, PCCB, PCDH12, PCDH19, PCLO, PDHA1, PDHX, PDSS2, PET100, PEX1, PEX7, PHGDH, PIGA
- PIGC, PIGN, PIGO, PIGQ, PIGT, PIGW, PIK3CA, PIK3R2, PLAA, PLCB1, PLPBP, PMM2, PNKP, PNPO, POLG, POMGNT1, POMT1, POMT2, PPP3CA, PPT1, PRICKLE1, PRICKLE2, PRODH, PRRT2, PSAP, PSAT1, PSPH, PTEN, PTF1A, PTPN23, PTS, PURA, QARS1, QDPR, RAB11B, RAB18, RAB3GAP1, RAB3GAP2, RANBP2, RARS2, RELN, RFT1, RMND1, RNASEH2A, RNASEH2B, RNASEH2C, RNASET2, ROGDI, RORB, RRM2B
- RTTN, RUSC2, RYR3, SAMHD1, SCARB2, SCN1A, SCN1B, SCN2A, SCN2B, SCN8A, SCN9A, SCO1, SCO2, SDHA, SEPSECS, SETBP1, SETD1B, SETD5, SHH, SIK1, SIX3, SLC12A5, SLC13A5, SLC16A2, SLC1A2, SLC25A12, SLC25A22, SLC2A1, SLC35A2, SLC45A1, SLC6A1, SLC6A19, SLC6A5, SLC6A8, SLC9A6, SMC1A, SMS, SPTAN1, SRPX2, ST3GAL3, ST3GAL5, STAG1, STAMBP, STRADA, STX1B, STXBP1, SUCLA2, SUCLG1, SUOX, SURF1
- SYNGAP1, SYNJ1, SZT2, TBC1D20, TBC1D24, TBCD, TBCK, TBL1XR1, TCF4, TFE3, TIMM50, TMEM70, TNK2, TPP1, TRAK1, TRAPPC12, TRAPPC6B, TREX1, TRIM8, TRIP13, TRPM6, TSC1, TSC2, TSEN2, TSEN34, TSEN54, TSFM, TUBA1A, TUBA8, TUBB2B, TUBB3, TUBB4A, TUBG1, UBA5, UBE2A, UBE3A, UNC80, VLDLR, WASF1, WDR45, WDR45B, WDR62, WDR73, WWOX, YWHAG, ZBTB18, ZEB2